Reaction: Phosphatidylcholine(14:0/20:4(8Z,11Z,14Z,17Z)) + 2 Ferrocytochrome b5 + 2 NAD(+) + 2 H2O = Phosphatidylcholine(14:0/20:3(8Z,11Z,14Z)) + 2 NADH + 2 Ferricytochrome b5 + O2
Not balanced or not checked.
Compounds:
- Phosphatidylcholine(14:0/20:4(8Z,11Z,14Z,17Z)) (MNXM1093711; biggM:pc140203n3)
- Ferrocytochrome b5 (MNXM726614; biggM:focytb5)
- NAD(+) (MNXM8; chebi:57540), C21H26N7O14P2, charge -1, SMILES NC(=O)C1=CC=C[N+]([C@@H]2O[C@H](COP(=O)([O-])OP(=O)([O-])OC[C@H]3O[C@@H](N4C=NC5=C4N=CN=C5N)[C@H](O)[C@@H]3O)[C@@H](O)[C@H]2O)=C1
- H2O (WATER; mnx:WATER), H2O, charge 0, SMILES [H]O[H]
- Phosphatidylcholine(14:0/20:3(8Z,11Z,14Z)) (MNXM1093712; biggM:pc140203n6)
- NADH (MNXM10; chebi:57945), C21H27N7O14P2, charge -2, SMILES NC(=O)C1=CN([C@@H]2O[C@H](COP(=O)([O-])OP(=O)([O-])OC[C@H]3O[C@@H](N4C=NC5=C4N=CN=C5N)[C@H](O)[C@@H]3O)[C@@H](O)[C@H]2O)C=CC1
- Ferricytochrome b5 (MNXM726596; biggM:ficytb5)
- O2 (MNXM735438; chebi:15379), O2, charge 0, SMILES O=O

The same reaction in each source database:
- BiGG: 2 H2O H2O + 2 Nicotinamide adenine dinucleotide + 2 Ferrocytochrome b5 + Phosphatidylcholine(14:0/20:4(8Z,11Z,14Z,17Z)) = 2 Nicotinamide adenine dinucleotide - reduced + O2 O2 + 2 Ferricytochrome b5 + Phosphatidylcholine(14:0/20:3(8Z,11Z,14Z))

Names: Omega-3 desaturase (14:0/20:4(8Z,11Z,14Z,17Z))(PC sn-2)

Source identifiers: BiGG PCW3DS_MYRS_ETA_sn2_c
MetaNetX MNXR160455
